Reaction: GDP + III3Fuc-nLc6Cer = GDP-L-fucose + I-antigen
Not balanced or not checked.
Compounds:
- GDP (MNXM1103285; chebi:58189), C10H12N5O11P2, charge -3, SMILES NC1=NC2=C(N=CN2[C@@H]2O[C@H](COP(=O)([O-])OP(=O)([O-])[O-])[C@@H](O)[C@H]2O)C(=O)N1
- III3Fuc-nLc6Cer (MNXM13334; keggG:G00076)
- GDP-L-fucose (MNXM1364175; chebi:17009), C16H25N5O15P2, charge 0, SMILES C[C@@H]1OC(OP(=O)(O)OP(=O)(O)OC[C@H]2O[C@@H](N3C=NC4=C3N=C(N)NC4=O)[C@H](O)[C@@H]2O)[C@@H](O)[C@H](O)[C@@H]1O
- I-antigen (MNXM162757; biggM:galacglcgal14acglcgalgluside_cho)

The same reaction in each source database:
- BiGG: GDP C10H12N5O11P2 + H+ + III3Fuc-nLc6Cer = GDP-L-fucose + I-antigen

Names: Alpha-(1,3)-fucosyltransferase

Source identifiers: BiGG FUT98g_cho
MetaNetX MNXR99762
